MNXR194254: reaction in the MetaNetX namespace

Reaction: 4-hydroxy-6-(pyridin-3-yl)-2H-pyran-2-one + (2E,6E)-farnesyl diphosphate = 4-hydroxy-3-[(2E,6E)-farnesyl]-6-(pyridin-3-yl)-2H-pyran-2-one + diphosphate
Mass and charge balanced.

The same reaction in each source database:
- Rhea 64340: 4-hydroxy-6-(pyridin-3-yl)-2H-pyran-2-one + (2E,6E)-farnesyl diphosphate = 4-hydroxy-3-[(2E,6E)-farnesyl]-6-(pyridin-3-yl)-2H-pyran-2-one + diphosphate
